Organism: Aspergillus fumigatus (strain ATCC MYA-4609 / CBS 101355 / FGSC A1100 / Af293) (Neosartorya fumigata)

Sub-pathway: S-methyl-5-thio-alpha-D-ribose 1-phosphate from S-methyl-5'-thioadenosine (phosphorylase route)
Step 1 of 1: S-methyl-5'-thioadenosine phosphorylase, gene AFUA_6G08720, UniProt Q4WMU1, EC 2.4.2.28
  S-methyl-5'-thioadenosine + phosphate => 5-(methylsulfanyl)-alpha-D-ribose 1-phosphate + adenine [RHEA:11852]
  Location: Cytoplasm. Nucleus
  Evidence for the pathway: by sequence model

Sub-pathway: L-methionine from S-methyl-5-thio-alpha-D-ribose 1-phosphate
Step 1 of 6: Methylthioribose-1-phosphate isomerase, gene mri1, UniProt Q4WNI1, EC 5.3.1.23
  5-(methylsulfanyl)-alpha-D-ribose 1-phosphate = 5-(methylsulfanyl)-D-ribulose 1-phosphate [RHEA:19989]
  Location: Cytoplasm. Nucleus
  Evidence for the pathway: by sequence model
Step 2 of 6: Methylthioribulose-1-phosphate dehydratase, gene mde1, UniProt Q4WQH4, EC 4.2.1.109
  5-(methylsulfanyl)-D-ribulose 1-phosphate = 5-methylsulfanyl-2,3-dioxopentyl phosphate + H2O [RHEA:15549]
  Cofactors: Zn(2+)
  Location: Cytoplasm
  Function: Catalyzes the dehydration of methylthioribulose-1-phosphate (MTRu-1-P) into 2,3-diketo-5-methylthiopentyl-1-phosphate (DK-MTP-1-P).
  Evidence for the pathway: by sequence model
Step 5 of 6: Acireductone dioxygenase, gene adi1, UniProt Q4WDE1, EC 1.13.11.54, 1.13.11.53
  1,2-dihydroxy-5-(methylsulfanyl)pent-1-en-3-one + O2 = 4-methylsulfanyl-2-oxobutanoate + formate + 2 H(+) [RHEA:24504]
  1,2-dihydroxy-5-(methylsulfanyl)pent-1-en-3-one + O2 = 3-(methylsulfanyl)propanoate + CO + formate + 2 H(+) [RHEA:14161]
  Cofactors: Fe(2+), Ni(2+)
  Location: Cytoplasm. Nucleus
  Function: Catalyzes 2 different reactions between oxygen and the acireductone 1,2-dihydroxy-3-keto-5-methylthiopentene (DHK-MTPene) depending upon the metal bound in the active site. Fe-containing acireductone dioxygenase (Fe-ARD) produces formate and 2-keto-4-methylthiobutyrate (KMTB), the alpha-ketoacid precursor of methionine in the methionine recycle pathway. Ni-containing acireductone dioxygenase (Ni-ARD) produces methylthiopropionate, carbon monoxide and formate, and does not lie on the methionine recycle pathway.
  Evidence for the pathway: by sequence model

Pathway: L-methionine biosynthesis via salvage pathway (amino-acid biosynthesis) in Aspergillus fumigatus (strain ATCC MYA-4609 / CBS 101355 / FGSC A1100 / Af293) (Neosartorya fumigata).
